MNXR122214: reaction in the MetaNetX namespace

Reaction: 2 NADH + H(+) + O2 + carbon disulfide = hydrogen sulfide + carbonyl sulfide + 2 NAD(+) + H2O
Mass and charge balanced.
Compounds:
- NADH (MNXM10; chebi:57945), C21H27N7O14P2, charge -2, SMILES NC(=O)C1=CN([C@@H]2O[C@H](COP(=O)([O-])OP(=O)([O-])OC[C@H]3O[C@@H](N4C=NC5=C4N=CN=C5N)[C@H](O)[C@@H]3O)[C@@H](O)[C@H]2O)C=CC1
- H(+) (MNXM1; mnx:PROTON), H, charge 1, SMILES [H+]
- O2 (MNXM735438; chebi:15379), O2, charge 0, SMILES O=O
- carbon disulfide (MNXM8369; chebi:23012), CS2, charge 0, SMILES S=C=S
- hydrogen sulfide (MNXM1366460; chebi:29919), HS, charge -1, SMILES [H][S-]
- carbonyl sulfide (MNXM2984; chebi:16573), COS, charge 0, SMILES O=C=S
- NAD(+) (MNXM8; chebi:57540), C21H26N7O14P2, charge -1, SMILES NC(=O)C1=CC=C[N+]([C@@H]2O[C@H](COP(=O)([O-])OP(=O)([O-])OC[C@H]3O[C@@H](N4C=NC5=C4N=CN=C5N)[C@H](O)[C@@H]3O)[C@@H](O)[C@H]2O)=C1
- H2O (WATER; mnx:WATER), H2O, charge 0, SMILES [H]O[H]
EC numbers: 1.8.1

The same reaction in each source database:
- MetaCyc RXN-8272: carbon disulfide + dioxygen + 2 NADH + 2 H+ => carbonyl sulfide + hydrogen sulfide + H2O + 2 NAD+
- ModelSEED rxn47309: 2 NADH + O2 + H+ + Carbon disulfide = H2O + 2 NAD + H2S + Carbonyl sulfide
